A drug

Properties
* Formula: C6400H9830N1698O2002S44
* Exact mass: 143912.7299
* Mol weight: 144001.64
* Type: Peptide Monoclonal antibody
* Sequence: (Heavy chain) QVQLVQSGAE VKKPGASVKV SCKASGYTFT NYWMHWVRQA PGQRLEWIGY INPSNDYTKY NQKFKDRATL TADKSANTAY MELSSLRSED TAVYYCARQG FPYWGQGTLV TVSSASTKGP SVFPLAPCSR STSESTAALG CLVKDYFPEP VTVSWNSGAL TSGVHTFPAV LQSSGLYSLS SVVTVPSSSL GTKTYTCNVD HKPSNTKVDK RVESKYGPPC PPCPAPEFLG GPSVFLFPPK PKDTLMISRT PEVTCVVVDV SQEDPEVQFN WYVDGVEVHN AKTKPREEQF NSTYRVVSVL TVLHQDWLNG KEYKCKVSNK GLPSSIEKTI SKAKGQPREP QVYTLPPSQE EMTKNQVSLT CLVKGFYPSD IAVEWESNGQ PENNYKTTPP VLDSDGSFFL YSRLTVDKSR WQEGNVFSCS VMHEALHNHY TQKSLSLSPG K (Light chain) EIVLTQSPAT LSLSPGERAT LSCSASSSVS YMHWYQQKPG QAPRRWIYDT SKLASGVPAR FSGSGSGTDY TLTISSLEPE DFAVYYCHQL SSDPFTFGGG TKVEIKRTVA APSVFIFPPS DEQLKSGTAS VVCLLNNFYP REAKVQWKVD NALQSGNSQE SVTEQDSKDS TYSLSSTLTL SKADYEKHKV YACEVTHQGL SSPVTKSFNR GEC (Disulfide bridge: H22-H96, H128-L213, H141-H197, H220-H'220, H223-H'223, H255-H315, H361-H419, H'22-H'96, H'218-L'213, H'141-H'197, H'255-H'315, H'361-H'419, L23-L87, L133-L193, L'23-L'87, L'133-L'193)

Efficacy
* Immunosuppressant, Anti-CD40 antibody

Targets
* TNFRSF5 (CD40)

Pathways of the targets
* Cytokine-cytokine receptor interaction (hsa04060)
* NF-kappa B signaling pathway (hsa04064)
* Cell adhesion molecule (CAM) interaction (hsa04514)
* Toll-like receptor signaling pathway (hsa04620)
* Intestinal immune network for IgA production (hsa04672)

Name of this drug: Abiprubart (USAN/INN)
KEGG drug D13033

Classification
* Target-based classification of drugs > Signaling molecules and receptors > Cytokine receptors > Tumor necrosis factor receptors > TNFRSF5 (CD40)

Comment
* Treatment of autoimmune diseases

Cross-references
* CAS: 2765071-95-0
* PubChem: 505120122
